Pathway: IMP biosynthesis via de novo pathway
Organism: Burkholderia pseudomallei (strain 1106a)

Class: Purine metabolism

Sub-pathway: 5-formamido-1-(5-phospho-D-ribosyl)imidazole-4-carboxamide from 5-amino-1-(5-phospho-D-ribosyl)imidazole-4-carboxamide (10-formyl THF route)
Step 1 of 1: Bifunctional purine biosynthesis protein PurH, gene purH (BURPS1106A_3398), UniProt A3NZ64, EC 2.1.2.3, 3.5.4.10
  (6R)-10-formyltetrahydrofolate + 5-amino-1-(5-phospho-beta-D-ribosyl)imidazole-4-carboxamide = 5-formamido-1-(5-phospho-D-ribosyl)imidazole-4-carboxamide + (6S)-5,6,7,8-tetrahydrofolate [RHEA:22192]
  IMP + H2O = 5-formamido-1-(5-phospho-D-ribosyl)imidazole-4-carboxamide [RHEA:18445]
  Evidence for the pathway: by sequence model

Sub-pathway: IMP from 5-formamido-1-(5-phospho-D-ribosyl)imidazole-4-carboxamide
Step 1 of 1: Bifunctional purine biosynthesis protein PurH, gene purH (BURPS1106A_3398), UniProt A3NZ64, EC 2.1.2.3, 3.5.4.10
  (6R)-10-formyltetrahydrofolate + 5-amino-1-(5-phospho-beta-D-ribosyl)imidazole-4-carboxamide = 5-formamido-1-(5-phospho-D-ribosyl)imidazole-4-carboxamide + (6S)-5,6,7,8-tetrahydrofolate [RHEA:22192]
  IMP + H2O = 5-formamido-1-(5-phospho-D-ribosyl)imidazole-4-carboxamide [RHEA:18445]
  Evidence for the pathway: by sequence model

Sub-pathway: N(2)-formyl-N(1)-(5-phospho-D-ribosyl)glycinamide from N(1)-(5-phospho-D-ribosyl)glycinamide (formate route)
Step 1 of 1: Formate-dependent phosphoribosylglycinamide formyltransferase, gene purT (BURPS1106A_1196), UniProt A3NT04, EC 6.3.1.21
  N(1)-(5-phospho-beta-D-ribosyl)glycinamide + formate + ATP => N(2)-formyl-N(1)-(5-phospho-beta-D-ribosyl)glycinamide + ADP + phosphate + H(+) [RHEA:24829]
  Evidence for the pathway: by sequence model

Sub-pathway: 5-amino-1-(5-phospho-D-ribosyl)imidazole from N(2)-formyl-N(1)-(5-phospho-D-ribosyl)glycinamide
Step 2 of 2: Phosphoribosylformylglycinamidine cyclo-ligase, gene purM (BURPS1106A_3300), UniProt A3NYW6, EC 6.3.3.1
  2-formamido-N(1)-(5-O-phospho-beta-D-ribosyl)acetamidine + ATP = 5-amino-1-(5-phospho-beta-D-ribosyl)imidazole + ADP + phosphate + H(+) [RHEA:23032]
  Location: Cytoplasm
  Evidence for the pathway: by sequence model
